phosphopentomutase
Rhea reaction RHEA:27658

Enzyme classification: EC 5.4.2.7, phosphopentomutase
Equation: 2-deoxy-alpha-D-ribose 1-phosphate = 2-deoxy-D-ribose 5-phosphate
Left side:
- 2-deoxy-alpha-D-ribose 1-phosphate [2-deoxy-α-D-ribose 1-phosphate(2−)]: CHEBI:57259; formula C5H9O7P, charge -2; SMILES O=P([O-])([O-])O[C@@H]1C[C@H](O)[C@@H](CO)O1
Right side:
- 2-deoxy-D-ribose 5-phosphate [2-deoxy-D-ribofuranose 5-phosphate(2−)]: CHEBI:62877; formula C5H9O7P, charge -2; SMILES O=P([O-])([O-])OC[C@H]1OC(O)C[C@@H]1O
Reaction SMILES (left to right): O=P([O-])([O-])O[C@@H]1C[C@H](O)[C@@H](CO)O1>>O=P([O-])([O-])OC[C@H]1OC(O)C[C@@H]1O
Status: approved, chemically balanced.
Gene Ontology function: GO:0008973 phosphopentomutase activity
Cross-references: Reactome R-HSA-8982667.3; EcoCyc D-PPENTOMUT-RXN; MetaCyc D-PPENTOMUT-RXN; KEGG R02749

Enzymes curated in Swiss-Prot (280 proteins, 279 organisms):
- Escherichia coli (strain K12): deoB, Phosphopentomutase (P0A6K6; experimental; PMID:1089430, PMID:4992818)
- Homo sapiens (Human): PGM2, Phosphopentomutase (Q96G03; experimental; PMID:17804405)
- Thermococcus kodakarensis (strain ATCC BAA-918 / JCM 12380 / KOD1) (Pyrococcus kodakaraensis (strain KOD1)): TK1777, Phosphopentomutase (Q6I7B6; experimental; PMID:15205420)
- Acetivibrio thermocellus (strain ATCC 27405 / DSM 1237 / JCM 9322 / NBRC 103400 / NCIMB 10682 / NRRL B-4536 / VPI 7372) (Clostridium thermocellum): deoB, Phosphopentomutase (A3DD83; by sequence model)
- Acholeplasma laidlawii (strain PG-8A): deoB, Phosphopentomutase (A9NG16; by sequence model)
- Actinobacillus succinogenes (strain ATCC 55618 / DSM 22257 / CCUG 43843 / 130Z): deoB, Phosphopentomutase (A6VM02; by sequence model)
- Aeromonas hydrophila subsp. hydrophila (strain ATCC 7966 / DSM 30187 / BCRC 13018 / CCUG 14551 / JCM 1027 / KCTC 2358 / NCIMB 9240 / NCTC 8049): deoB, Phosphopentomutase (A0KPE2; by sequence model)
- Aeromonas salmonicida (strain A449): deoB, Phosphopentomutase (A4SRU2; by sequence model)
- Agathobacter rectalis (strain ATCC 33656 / DSM 3377 / JCM 17463 / KCTC 5835 / VPI 0990) (Eubacterium rectale): deoB, Phosphopentomutase (C4ZB25; by sequence model)
- Agrobacterium fabrum (strain C58 / ATCC 33970) (Agrobacterium tumefaciens (strain C58)): deoB, Phosphopentomutase (Q8UJ04; by sequence model)
- Aliivibrio fischeri (strain ATCC 700601 / ES114) (Vibrio fischeri): deoB, Phosphopentomutase (Q5E7J5; by sequence model)
- Aliivibrio fischeri (strain MJ11) (Vibrio fischeri): deoB, Phosphopentomutase (B5FAA0; by sequence model)
- Aliivibrio salmonicida (strain LFI1238) (Vibrio salmonicida (strain LFI1238)): deoB, Phosphopentomutase (B6ENG5; by sequence model)
- Alkaliphilus metalliredigens (strain QYMF): deoB, Phosphopentomutase (A6TR59; by sequence model)
- Alkaliphilus oremlandii (strain OhILAs) (Clostridium oremlandii (strain OhILAs)): deoB, Phosphopentomutase (A8MFH2; by sequence model)
- Anaeromyxobacter dehalogenans (strain 2CP-C): deoB, Phosphopentomutase (Q2IPF0; by sequence model)
- Anaeromyxobacter dehalogenans (strain ATCC BAA-258 / DSM 21875 / 2CP-1): deoB, Phosphopentomutase (B8JEI1; by sequence model)
- Anaeromyxobacter sp. (strain Fw109-5): deoB, Phosphopentomutase (A7H8W4; by sequence model)
- Anaeromyxobacter sp. (strain K): deoB, Phosphopentomutase (B4UF79; by sequence model)
- Bacillus anthracis: deoB, Phosphopentomutase (Q81ME0; by sequence model)
- Bacillus anthracis (strain A0248): deoB, Phosphopentomutase (C3P7M3; by sequence model)
- Bacillus anthracis (strain CDC 684 / NRRL 3495): deoB, Phosphopentomutase (C3LIV3; by sequence model)
- Bacillus cereus (strain 03BB102): deoB, Phosphopentomutase (C1EQW1; by sequence model)
- Bacillus cereus (strain AH187): deoB, Phosphopentomutase (B7HN67; by sequence model)
- Bacillus cereus (strain AH820): deoB, Phosphopentomutase (B7JLU2; by sequence model)
- Bacillus cereus (strain ATCC 10987 / NRS 248): deoB, Phosphopentomutase (Q731L0; by sequence model)
- Bacillus cereus (strain ATCC 14579 / DSM 31 / CCUG 7414 / JCM 2152 / NBRC 15305 / NCIMB 9373 / NCTC 2599 / NRRL B-3711): deoB, Phosphopentomutase (Q818Z9; by sequence model)
- Bacillus cereus (strain B4264): deoB, Phosphopentomutase (B7H979; by sequence model)
- Bacillus cereus (strain G9842): deoB, Phosphopentomutase (B7IWK1; by sequence model)
- Bacillus cereus (strain Q1): deoB, Phosphopentomutase (B9IWV1; by sequence model)
- Bacillus cereus (strain ZK / E33L): deoB, Phosphopentomutase (Q635J3; by sequence model)
- Bacillus licheniformis (strain ATCC 14580 / DSM 13 / JCM 2505 / CCUG 7422 / NBRC 12200 / NCIMB 9375 / NCTC 10341 / NRRL NRS-1264 / Gibson 46): deoB, Phosphopentomutase (Q65HT9; by sequence model)
- Bacillus mycoides (strain KBAB4) (Bacillus weihenstephanensis): deoB, Phosphopentomutase (A9VFJ2; by sequence model)
- Bacillus pumilus (strain SAFR-032): deoB, Phosphopentomutase (A8FET4; by sequence model)
- Bacillus subtilis (strain 168): drm, Phosphopentomutase (P46353; by sequence model)
- Bacillus thuringiensis (strain Al Hakam): deoB, Phosphopentomutase (A0RI91; by sequence model)
- Bacillus thuringiensis subsp. konkukian (strain 97-27): deoB, Phosphopentomutase (Q6HE79; by sequence model)
- Bradyrhizobium sp. (strain ORS 278): deoB, Phosphopentomutase (A4YPV1; by sequence model)
- Brevibacillus brevis (strain 47 / JCM 6285 / NBRC 100599): deoB, Phosphopentomutase (C0ZC50; by sequence model)
- Buchnera aphidicola subsp. Acyrthosiphon pisum (strain 5A): deoB, Phosphopentomutase (B8D9W4; by sequence model)
- Buchnera aphidicola subsp. Acyrthosiphon pisum (strain APS) (Acyrthosiphon pisum symbiotic bacterium): deoB, Phosphopentomutase (P57607; by sequence model)
- Buchnera aphidicola subsp. Acyrthosiphon pisum (strain Tuc7): deoB, Phosphopentomutase (B8D866; by sequence model)
- Buchnera aphidicola subsp. Baizongia pistaciae (strain Bp): deoB, Phosphopentomutase (Q89A57; by sequence model)
- Buchnera aphidicola subsp. Schizaphis graminum (strain Sg): deoB, Phosphopentomutase (Q8K936; by sequence model)
- Caldanaerobacter subterraneus subsp. tengcongensis (strain DSM 15242 / JCM 11007 / NBRC 100824 / MB4) (Thermoanaerobacter tengcongensis): deoB, Phosphopentomutase (Q8RCG6; by sequence model)
- Carboxydothermus hydrogenoformans (strain ATCC BAA-161 / DSM 6008 / Z-2901): deoB, Phosphopentomutase (Q3AAQ2; by sequence model)
- Chelativorans sp. (strain BNC1): deoB, Phosphopentomutase (Q11AV9; by sequence model)
- Chromobacterium violaceum (strain ATCC 12472 / DSM 30191 / JCM 1249 / CCUG 213 / NBRC 12614 / NCIMB 9131 / NCTC 9757 / MK): deoB, Phosphopentomutase (Q7NRT1; by sequence model)
- Chromohalobacter israelensis (strain ATCC BAA-138 / DSM 3043 / CIP 106854 / NCIMB 13768 / 1H11) (Chromohalobacter salexigens): deoB, Phosphopentomutase (Q1QZC2; by sequence model)
- Clostridioides difficile (strain 630) (Peptoclostridium difficile): deoB, Phosphopentomutase (Q18B86; by sequence model)
- Clostridium acetobutylicum (strain ATCC 824 / DSM 792 / JCM 1419 / IAM 19013 / LMG 5710 / NBRC 13948 / NRRL B-527 / VKM B-1787 / 2291 / W): deoB, Phosphopentomutase (Q97HE6; by sequence model)
- Clostridium beijerinckii (strain ATCC 51743 / NCIMB 8052) (Clostridium acetobutylicum): deoB, Phosphopentomutase (A6LY33; by sequence model)
- Clostridium botulinum (strain Alaska E43 / Type E3): deoB, Phosphopentomutase (B2V0J5; by sequence model)
- Clostridium botulinum (strain Eklund 17B / Type B): deoB, Phosphopentomutase (B2TKE1; by sequence model)
- Clostridium kluyveri (strain ATCC 8527 / DSM 555 / NBRC 12016 / NCIMB 10680 / K1): deoB, Phosphopentomutase (A5N7K3; by sequence model)
- Clostridium kluyveri (strain NBRC 12016): deoB, Phosphopentomutase (B9E115; by sequence model)
- Clostridium novyi (strain NT): deoB, Phosphopentomutase (A0PYX6; by sequence model)
- Clostridium perfringens (strain 13 / Type A): deoB, Phosphopentomutase (Q8XNE7; by sequence model)
- Clostridium perfringens (strain ATCC 13124 / DSM 756 / JCM 1290 / NCIMB 6125 / NCTC 8237 / Type A): deoB, Phosphopentomutase (Q0TU57; by sequence model)
- Clostridium perfringens (strain SM101 / Type A): deoB, Phosphopentomutase (Q0SW00; by sequence model)
- Clostridium tetani (strain Massachusetts / E88): deoB, Phosphopentomutase (Q894Z2; by sequence model)
- Colwellia psychrerythraea (strain 34H / ATCC BAA-681) (Vibrio psychroerythus): deoB, Phosphopentomutase (Q483R0; by sequence model)
- Cronobacter sakazakii (strain ATCC BAA-894) (Enterobacter sakazakii): deoB, Phosphopentomutase (A7MGA8; by sequence model)
- Deinococcus radiodurans (strain ATCC 13939 / DSM 20539 / JCM 16871 / CCUG 27074 / LMG 4051 / NBRC 15346 / NCIMB 9279 / VKM B-1422 / R1): deoB, Phosphopentomutase (Q9RSI9; by sequence model)
- Desulfitobacterium hafniense (strain DSM 10664 / DCB-2): deoB, Phosphopentomutase (B8FPN5; by sequence model)
- Desulfitobacterium hafniense (strain Y51): deoB, Phosphopentomutase (Q24V41; by sequence model)
- Dictyoglomus thermophilum (strain ATCC 35947 / DSM 3960 / H-6-12): deoB, Phosphopentomutase (B5YF73; by sequence model)
- Dictyoglomus turgidum (strain DSM 6724 / Z-1310): deoB, Phosphopentomutase (B8E109; by sequence model)
- Edwardsiella ictaluri (strain 93-146): deoB, Phosphopentomutase (C5BHJ4; by sequence model)
- Elusimicrobium minutum (strain Pei191): deoB, Phosphopentomutase (B2KBT7; by sequence model)
- Enterobacter sp. (strain 638): deoB, Phosphopentomutase (A4W6A0; by sequence model)
- Enterococcus faecalis (strain ATCC 700802 / V583): deoB, Phosphopentomutase (Q839I2; by sequence model)
- Erwinia tasmaniensis (strain DSM 17950 / CFBP 7177 / CIP 109463 / NCPPB 4357 / Et1/99): deoB, Phosphopentomutase (B2VH52; by sequence model)
- Escherichia coli (strain 55989 / EAEC): deoB, Phosphopentomutase (B7LEM9; by sequence model)
- Escherichia coli (strain ATCC 8739 / DSM 1576 / NBRC 3972 / NCIMB 8545 / WDCM 00012 / Crooks): deoB, Phosphopentomutase (B1IS36; by sequence model)
- Escherichia coli (strain K12 / DH10B): deoB, Phosphopentomutase (B1XFJ3; by sequence model)
- Escherichia coli (strain K12 / MC4100 / BW2952): deoB, Phosphopentomutase (C4ZT65; by sequence model)
- Escherichia coli (strain SE11): deoB, Phosphopentomutase (B6I6N0; by sequence model)
- Escherichia coli (strain SMS-3-5 / SECEC): deoB, Phosphopentomutase (B1LEI8; by sequence model)
- Escherichia coli (strain UTI89 / UPEC): deoB, Phosphopentomutase (Q1R260; by sequence model)
- Escherichia coli O127:H6 (strain E2348/69 / EPEC): deoB, Phosphopentomutase (B7UR11; by sequence model)
- Escherichia coli O139:H28 (strain E24377A / ETEC): deoB, Phosphopentomutase (A7ZVS6; by sequence model)
- Escherichia coli O157:H7: deoB, Phosphopentomutase (P0A6K8; by sequence model)
- Escherichia coli O157:H7 (strain EC4115 / EHEC): deoB, Phosphopentomutase (B5Z4R5; by sequence model)
- Escherichia coli O17:K52:H18 (strain UMN026 / ExPEC): deoB, Phosphopentomutase (B7NH51; by sequence model)
- Escherichia coli O1:K1 / APEC: deoB, Phosphopentomutase (A1AJV0; by sequence model)
- Escherichia coli O45:K1 (strain S88 / ExPEC): deoB, Phosphopentomutase (B7MNJ0; by sequence model)
- Escherichia coli O6:H1 (strain CFT073 / ATCC 700928 / UPEC): deoB, Phosphopentomutase (P0A6K7; by sequence model)
- Escherichia coli O6:K15:H31 (strain 536 / UPEC): deoB, Phosphopentomutase (Q0T8T0; by sequence model)
- Escherichia coli O7:K1 (strain IAI39 / ExPEC): deoB, Phosphopentomutase (B7NW63; by sequence model)
- Escherichia coli O8 (strain IAI1): deoB, Phosphopentomutase (B7LXU5; by sequence model)
- Escherichia coli O81 (strain ED1a): deoB, Phosphopentomutase (B7MTC9; by sequence model)
- Escherichia coli O9:H4 (strain HS): deoB, Phosphopentomutase (A8A8B2; by sequence model)
- Escherichia fergusonii (strain ATCC 35469 / DSM 13698 / CCUG 18766 / IAM 14443 / JCM 21226 / LMG 7866 / NBRC 102419 / NCTC 12128 / CDC 0568-73): deoB, Phosphopentomutase (B7LNS3; by sequence model)
- Exiguobacterium artemiae (strain DSM 17290 / CCUG 55495 / CIP 109462 / JCM 13490 / 255-15) (Exiguobacterium sibiricum): deoB, Phosphopentomutase (B1YM95; by sequence model)
- Geobacillus kaustophilus (strain HTA426): deoB, Phosphopentomutase (Q5KXI7; by sequence model)
- Geobacillus stearothermophilus (Bacillus stearothermophilus): deoB, Phosphopentomutase (O24821; by sequence model)
- Gillisella ampelina (strain ATCC BAA-846 / DSM 112012 / S4) (Agrobacterium vitis): deoB, Phosphopentomutase (B9JYP7; by sequence model)
- Hahella chejuensis (strain KCTC 2396): deoB, Phosphopentomutase (Q2SHN3; by sequence model)
- Halalkalibacterium halodurans (strain ATCC BAA-125 / DSM 18197 / FERM 7344 / JCM 9153 / C-125) (Bacillus halodurans): deoB, Phosphopentomutase (Q9KCN9; by sequence model)
- Helicobacter acinonychis (strain Sheeba): deoB, Phosphopentomutase (Q17YP1; by sequence model)
- Helicobacter pylori (strain ATCC 700392 / 26695) (Campylobacter pylori): deoB, Phosphopentomutase (P56195; by sequence model)
- Helicobacter pylori (strain DSM 105292 / G27): deoB, Phosphopentomutase (B5Z8H3; by sequence model)
- Helicobacter pylori (strain HPAG1): deoB, Phosphopentomutase (Q1CS87; by sequence model)
- Helicobacter pylori (strain J99 / ATCC 700824) (Campylobacter pylori J99): deoB, Phosphopentomutase (Q9ZK37; by sequence model)
- Helicobacter pylori (strain P12): deoB, Phosphopentomutase (B6JN18; by sequence model)
- Helicobacter pylori (strain Shi470): deoB, Phosphopentomutase (B2UUU2; by sequence model)
- Herpetosiphon aurantiacus (strain ATCC 23779 / DSM 785 / 114-95): deoB, Phosphopentomutase (A9B2N4; by sequence model)
- Idiomarina loihiensis (strain ATCC BAA-735 / DSM 15497 / L2-TR): deoB, Phosphopentomutase (Q5QXT9; by sequence model)
- Klebsiella variicola (strain 342) (Klebsiella pneumoniae): deoB, Phosphopentomutase (B5Y275; by sequence model)
- Kosmotoga olearia (strain ATCC BAA-1733 / DSM 21960 / TBF 19.5.1): deoB, Phosphopentomutase (C5CHD5; by sequence model)
- Lachnoclostridium phytofermentans (strain ATCC 700394 / DSM 18823 / ISDg) (Clostridium phytofermentans): deoB, Phosphopentomutase (A9KK75; by sequence model)
- Lactococcus lactis subsp. cremoris (strain MG1363): deoB, Phosphopentomutase (O32808; by sequence model)
- Lactococcus lactis subsp. cremoris (strain SK11): deoB, Phosphopentomutase (Q02ZT2; by sequence model)
- Lactococcus lactis subsp. lactis (strain IL1403) (Streptococcus lactis): deoB, Phosphopentomutase (Q9CH12; by sequence model)
- Latilactobacillus sakei subsp. sakei (strain 23K) (Lactobacillus sakei subsp. sakei): deoB, Phosphopentomutase (Q38XI1; by sequence model)
- Legionella pneumophila (strain Corby): deoB, Phosphopentomutase (A5IGR8; by sequence model)
- Legionella pneumophila (strain Lens): deoB, Phosphopentomutase (Q5WYR0; by sequence model)
- Legionella pneumophila (strain Paris): deoB, Phosphopentomutase (Q5X7B2; by sequence model)
- Legionella pneumophila subsp. pneumophila (strain Philadelphia 1 / ATCC 33152 / DSM 7513): deoB, Phosphopentomutase (Q5ZXU2; by sequence model)
- Levilactobacillus brevis (strain ATCC 367 / BCRC 12310 / CIP 105137 / JCM 1170 / LMG 11437 / NCIMB 947 / NCTC 947) (Lactobacillus brevis): deoB, Phosphopentomutase (Q03Q51; by sequence model)
- Limosilactobacillus reuteri (strain DSM 20016) (Lactobacillus reuteri): deoB, Phosphopentomutase (A5VHR0; by sequence model)
- Limosilactobacillus reuteri subsp. reuteri (strain JCM 1112) (Lactobacillus reuteri): deoB, Phosphopentomutase (B2G590; by sequence model)
- Listeria innocua serovar 6a (strain ATCC BAA-680 / CLIP 11262): deoB, Phosphopentomutase (Q92A54; by sequence model)
- Listeria monocytogenes serotype 4a (strain HCC23): deoB, Phosphopentomutase (B8DBX2; by sequence model)
- Listeria monocytogenes serotype 4b (strain CLIP80459): deoB, Phosphopentomutase (C1KWQ5; by sequence model)
- Listeria monocytogenes serotype 4b (strain F2365): deoB, Phosphopentomutase (Q71Y60; by sequence model)
- Listeria monocytogenes serovar 1/2a (strain ATCC BAA-679 / EGD-e): deoB, Phosphopentomutase (Q8Y5V1; by sequence model)
- Listeria welshimeri serovar 6b (strain ATCC 35897 / DSM 20650 / CCUG 15529 / CIP 8149 / NCTC 11857 / SLCC 5334 / V8): deoB, Phosphopentomutase (A0AK66; by sequence model)
- Macrococcoides caseolyticum (strain JCSC5402) (Macrococcus caseolyticus): deoB, Phosphopentomutase (B9E8I3; by sequence model)
- Mesorhizobium japonicum (strain LMG 29417 / CECT 9101 / MAFF 303099) (Mesorhizobium loti (strain MAFF 303099)): deoB, Phosphopentomutase (Q98BG5; by sequence model)
- Methylobacterium nodulans (strain LMG 21967 / CNCM I-2342 / ORS 2060): deoB, Phosphopentomutase (B8IJW7; by sequence model)
- Methylobacterium radiotolerans (strain ATCC 27329 / DSM 1819 / JCM 2831 / NBRC 15690 / NCIMB 10815 / 0-1): deoB, Phosphopentomutase (B1LYJ9; by sequence model)
- Methylobacterium sp. (strain 4-46): deoB, Phosphopentomutase (B0UPC1; by sequence model)
- Methylorubrum extorquens (strain CM4 / NCIMB 13688) (Methylobacterium extorquens): deoB, Phosphopentomutase (B7KXI3; by sequence model)
- Methylorubrum extorquens (strain PA1) (Methylobacterium extorquens): deoB, Phosphopentomutase (A9W427; by sequence model)
- Methylorubrum populi (strain ATCC BAA-705 / NCIMB 13946 / BJ001) (Methylobacterium populi): deoB, Phosphopentomutase (B1ZIG8; by sequence model)
- Moorella thermoacetica (strain ATCC 39073 / JCM 9320): deoB, Phosphopentomutase (Q2RID0; by sequence model)
- Mus musculus (Mouse): Pgm2, Phosphopentomutase (Q7TSV4; by similarity)
- Mycoplasmopsis pulmonis (strain UAB CTIP) (Mycoplasma pulmonis): deoB, Phosphopentomutase (Q98QT4; by sequence model)
- Oceanobacillus iheyensis (strain DSM 14371 / CIP 107618 / JCM 11309 / KCTC 3954 / HTE831): deoB, Phosphopentomutase (Q8EQ67; by sequence model)
- Pectobacterium atrosepticum (strain SCRI 1043 / ATCC BAA-672) (Erwinia carotovora subsp. atroseptica): deoB, Phosphopentomutase (Q6D990; by sequence model)
- Pectobacterium carotovorum subsp. carotovorum (strain PC1): deoB, Phosphopentomutase (C6DKL9; by sequence model)
- Photobacterium profundum (strain SS9): deoB, Phosphopentomutase (Q6LUH2; by sequence model)
- Photorhabdus laumondii subsp. laumondii (strain DSM 15139 / CIP 105565 / TT01) (Photorhabdus luminescens subsp. laumondii): deoB, Phosphopentomutase (Q7N931; by sequence model)
- Pongo abelii (Sumatran orangutan) (Pongo pygmaeus abelii): PGM2, Phosphopentomutase (Q5RFI8; by similarity)
- Proteus mirabilis (strain HI4320): deoB, Phosphopentomutase (B4EWA2; by sequence model)
- Pseudoalteromonas translucida (strain TAC 125): deoB, Phosphopentomutase (Q3ICU9; by sequence model)
- Pseudothermotoga lettingae (strain ATCC BAA-301 / DSM 14385 / NBRC 107922 / TMO) (Thermotoga lettingae): deoB, Phosphopentomutase (A8F670; by sequence model)
- Psychromonas ingrahamii (strain DSM 17664 / CCUG 51855 / 37): deoB, Phosphopentomutase (A1SYK3; by sequence model)
- Rhizobium etli (strain ATCC 51251 / DSM 11541 / JCM 21823 / NBRC 15573 / CFN 42): deoB, Phosphopentomutase (Q2KDR4; by sequence model)
- Rhizobium johnstonii (strain DSM 114642 / LMG 32736 / 3841) (Rhizobium leguminosarum bv. viciae): deoB, Phosphopentomutase (Q1MMV6; by sequence model)
- Rhizobium leguminosarum bv. trifolii (strain WSM2304): deoB, Phosphopentomutase (B5ZXI4; by sequence model)
- Rhizobium meliloti (strain 1021) (Ensifer meliloti) (Sinorhizobium meliloti): deoB, Phosphopentomutase (Q92T47; by sequence model)
- Rhizobium rhizogenes (strain K84 / ATCC BAA-868) (Agrobacterium radiobacter): deoB, Phosphopentomutase (B9J6V9; by sequence model)
- Salmonella agona (strain SL483): deoB, Phosphopentomutase (B5F526; by sequence model)
- Salmonella arizonae (strain ATCC BAA-731 / CDC346-86 / RSK2980): deoB, Phosphopentomutase (A9MRA5; by sequence model)
- Salmonella choleraesuis (strain SC-B67): deoB, Phosphopentomutase (Q57G39; by sequence model)
- Salmonella dublin (strain CT_02021853): deoB, Phosphopentomutase (B5FTC7; by sequence model)
- Salmonella enteritidis PT4 (strain P125109): deoB, Phosphopentomutase (B5R2J8; by sequence model)
- Salmonella gallinarum (strain 287/91 / NCTC 13346): deoB, Phosphopentomutase (B5R9V1; by sequence model)
- Salmonella heidelberg (strain SL476): deoB, Phosphopentomutase (B4TH01; by sequence model)
- Salmonella newport (strain SL254): deoB, Phosphopentomutase (B4T4H2; by sequence model)
- Salmonella paratyphi A (strain AKU_12601): deoB, Phosphopentomutase (B5BAJ9; by sequence model)
- Salmonella paratyphi A (strain ATCC 9150 / SARB42): deoB, Phosphopentomutase (Q5PK21; by sequence model)
- Salmonella paratyphi B (strain ATCC BAA-1250 / SPB7): deoB, Phosphopentomutase (A9N7E1; by sequence model)
- Salmonella paratyphi C (strain RKS4594): deoB, Phosphopentomutase (C0Q7M5; by sequence model)
- Salmonella schwarzengrund (strain CVM19633): deoB, Phosphopentomutase (B4TU43; by sequence model)
- Salmonella typhi: deoB, Phosphopentomutase (P63924; by sequence model)
- Salmonella typhimurium (strain LT2 / SGSC1412 / ATCC 700720): deoB, Phosphopentomutase (P63923; by sequence model)
- Serratia proteamaculans (strain 568): deoB, Phosphopentomutase (A8G9H8; by sequence model)
- Shewanella amazonensis (strain ATCC BAA-1098 / SB2B): deoB, Phosphopentomutase (A1S476; by sequence model)
- Shewanella baltica (strain OS155 / ATCC BAA-1091): deoB, Phosphopentomutase (A3D7J2; by sequence model)
- Shewanella baltica (strain OS185): deoB, Phosphopentomutase (A6WRB6; by sequence model)
- Shewanella baltica (strain OS195): deoB, Phosphopentomutase (A9KZ78; by sequence model)
- Shewanella baltica (strain OS223): deoB, Phosphopentomutase (B8E6P6; by sequence model)
- Shewanella denitrificans (strain OS217 / ATCC BAA-1090 / DSM 15013): deoB, Phosphopentomutase (Q12QG1; by sequence model)
- Shewanella frigidimarina (strain NCIMB 400): deoB, Phosphopentomutase (Q086F8; by sequence model)
- Shewanella halifaxensis (strain HAW-EB4): deoB, Phosphopentomutase (B0TQ89; by sequence model)
- Shewanella loihica (strain ATCC BAA-1088 / PV-4): deoB, Phosphopentomutase (A3QGT1; by sequence model)
- Shewanella oneidensis (strain ATCC 700550 / JCM 31522 / CIP 106686 / LMG 19005 / NCIMB 14063 / MR-1): deoB, Phosphopentomutase (Q8EHK2; by sequence model)
- Shewanella pealeana (strain ATCC 700345 / ANG-SQ1): deoB, Phosphopentomutase (A8H726; by sequence model)
- Shewanella putrefaciens (strain CN-32 / ATCC BAA-453): deoB, Phosphopentomutase (A4Y9A6; by sequence model)
- Shewanella sediminis (strain HAW-EB3): deoB, Phosphopentomutase (A8FYQ7; by sequence model)
- Shewanella sp. (strain ANA-3): deoB, Phosphopentomutase (A0KU09; by sequence model)
- Shewanella sp. (strain MR-4): deoB, Phosphopentomutase (Q0HLE8; by sequence model)
- Shewanella sp. (strain MR-7): deoB, Phosphopentomutase (Q0HXQ2; by sequence model)
- Shewanella sp. (strain W3-18-1): deoB, Phosphopentomutase (A1RH89; by sequence model)
- Shewanella woodyi (strain ATCC 51908 / MS32): deoB, Phosphopentomutase (B1KRP6; by sequence model)
- Shigella boydii serotype 18 (strain CDC 3083-94 / BS512): deoB, Phosphopentomutase (B2TZR6; by sequence model)
- Shigella boydii serotype 4 (strain Sb227): deoB, Phosphopentomutase (Q31SV6; by sequence model)
- Shigella dysenteriae serotype 1 (strain Sd197): deoB, Phosphopentomutase (Q327L3; by sequence model)
- Shigella flexneri: deoB, Phosphopentomutase (P0A6K9; by sequence model)
- Shigella flexneri serotype 5b (strain 8401): deoB, Phosphopentomutase (Q0SX28; by sequence model)
- Shigella sonnei (strain Ss046): deoB, Phosphopentomutase (Q3YU10; by sequence model)
- Shouchella clausii (strain KSM-K16) (Alkalihalobacillus clausii): deoB, Phosphopentomutase (Q5WH37; by sequence model)
- Sinorhizobium fredii (strain NBRC 101917 / NGR234): deoB, Phosphopentomutase (C3MBH5; by sequence model)
- Sinorhizobium medicae (strain WSM419) (Ensifer medicae): deoB, Phosphopentomutase (A6UET6; by sequence model)
- Sodalis glossinidius (strain morsitans): deoB, Phosphopentomutase (Q2NW04; by sequence model)
- Staphylococcus aureus (strain COL): deoB, Phosphopentomutase (Q5HJM9; by sequence model)
- Staphylococcus aureus (strain JH1): deoB, Phosphopentomutase (A6TXS4; by sequence model)
- Staphylococcus aureus (strain JH9): deoB, Phosphopentomutase (A5IP09; by sequence model)
- Staphylococcus aureus (strain MRSA252): deoB, Phosphopentomutase (Q6GKG6; by sequence model)
- Staphylococcus aureus (strain MSSA476): deoB, Phosphopentomutase (Q6GCY5; by sequence model)
- Staphylococcus aureus (strain MW2): deoB, Phosphopentomutase (P63926; by sequence model)
- Staphylococcus aureus (strain Mu3 / ATCC 700698): deoB, Phosphopentomutase (A7WXA5; by sequence model)
- Staphylococcus aureus (strain Mu50 / ATCC 700699): deoB, Phosphopentomutase (P63925; by sequence model)
- Staphylococcus aureus (strain N315): deoB, Phosphopentomutase (P99100; by sequence model)
- Staphylococcus aureus (strain NCTC 8325 / PS 47): deoB, Phosphopentomutase (Q2G227; by sequence model)
- Staphylococcus aureus (strain Newman): deoB, Phosphopentomutase (A6QDC3; by sequence model)
- Staphylococcus aureus (strain USA300 / TCH1516): deoB, Phosphopentomutase (A8YZ65; by sequence model)
- Staphylococcus aureus (strain USA300): deoB, Phosphopentomutase (Q2FKC0; by sequence model)
- Staphylococcus aureus (strain bovine RF122 / ET3-1): deoB, Phosphopentomutase (Q2YUU3; by sequence model)
- Staphylococcus carnosus (strain TM300): deoB, Phosphopentomutase (B9DKM0; by sequence model)
- Staphylococcus epidermidis (strain ATCC 12228 / FDA PCI 1200): deoB, Phosphopentomutase (Q8CNH9; by sequence model)
- Staphylococcus epidermidis (strain ATCC 35984 / DSM 28319 / BCRC 17069 / CCUG 31568 / BM 3577 / RP62A): deoB, Phosphopentomutase (Q5HM86; by sequence model)
- Staphylococcus haemolyticus (strain JCSC1435): deoB, Phosphopentomutase (Q4L817; by sequence model)
- Staphylococcus saprophyticus subsp. saprophyticus (strain ATCC 15305 / DSM 20229 / NCIMB 8711 / NCTC 7292 / S-41): deoB, Phosphopentomutase (Q49Z82; by sequence model)
- Streptococcus agalactiae serotype III (strain NEM316): deoB1, Phosphopentomutase (Q8CMH7; by sequence model)
- Streptococcus agalactiae serotype Ia (strain ATCC 27591 / A909 / CDC SS700): deoB2, Phosphopentomutase 2 (Q3JYQ5; by sequence model); deoB1, Phosphopentomutase 1 (Q3K0S1; by sequence model)
- Streptococcus agalactiae serotype V (strain ATCC BAA-611 / 2603 V/R): deoB1, Phosphopentomutase (Q8CMH6; by sequence model)
- Streptococcus equi subsp. equi (strain 4047): deoB, Phosphopentomutase (C0M7X5; by sequence model)
- Streptococcus equi subsp. zooepidemicus (strain H70): deoB, Phosphopentomutase (C0ME45; by sequence model)
- Streptococcus equi subsp. zooepidemicus (strain MGCS10565): deoB, Phosphopentomutase (B4U3E6; by sequence model)
- Streptococcus gordonii (strain Challis / ATCC 35105 / BCRC 15272 / CH1 / DL1 / V288): deoB, Phosphopentomutase (A8AXN8; by sequence model)
- Streptococcus mutans serotype c (strain ATCC 700610 / UA159): deoB, Phosphopentomutase (Q8DTU0; by sequence model)
- Streptococcus pneumoniae (strain 70585): deoB, Phosphopentomutase (C1C6G4; by sequence model)
- Streptococcus pneumoniae (strain ATCC 700669 / Spain 23F-1): deoB, Phosphopentomutase (B8ZNH9; by sequence model)
- Streptococcus pneumoniae (strain ATCC BAA-255 / R6): deoB, Phosphopentomutase (Q8DQD0; by sequence model)
- Streptococcus pneumoniae (strain Hungary19A-6): deoB, Phosphopentomutase (B1IAZ8; by sequence model)
- Streptococcus pneumoniae (strain JJA): deoB, Phosphopentomutase (C1CDH7; by sequence model)
- Streptococcus pneumoniae (strain P1031): deoB, Phosphopentomutase (C1CJR8; by sequence model)
- Streptococcus pneumoniae (strain Taiwan19F-14): deoB, Phosphopentomutase (C1CS61; by sequence model)
- Streptococcus pneumoniae serotype 19F (strain G54): deoB, Phosphopentomutase (B5E3K2; by sequence model)
- Streptococcus pneumoniae serotype 2 (strain D39 / NCTC 7466): deoB, Phosphopentomutase (Q04L81; by sequence model)
- Streptococcus pneumoniae serotype 4 (strain ATCC BAA-334 / TIGR4): deoB, Phosphopentomutase (Q97RI6; by sequence model)
- Streptococcus pyogenes serotype M1: deoB, Phosphopentomutase (P63927; by sequence model)
- Streptococcus pyogenes serotype M12 (strain MGAS2096): deoB, Phosphopentomutase (Q1JC88; by sequence model)
- Streptococcus pyogenes serotype M12 (strain MGAS9429): deoB, Phosphopentomutase (Q1JM72; by sequence model)
- Streptococcus pyogenes serotype M18 (strain MGAS8232): deoB, Phosphopentomutase (Q8P1C4; by sequence model)
- Streptococcus pyogenes serotype M2 (strain MGAS10270): deoB, Phosphopentomutase (Q1JHB7; by sequence model)
- Streptococcus pyogenes serotype M28 (strain MGAS6180): deoB, Phosphopentomutase (Q48U17; by sequence model)
- Streptococcus pyogenes serotype M3 (strain ATCC BAA-595 / MGAS315): deoB, Phosphopentomutase (P0DA60; by sequence model)
- Streptococcus pyogenes serotype M3 (strain SSI-1): deoB, Phosphopentomutase (P0DA61; by sequence model)
- Streptococcus pyogenes serotype M4 (strain MGAS10750): deoB, Phosphopentomutase (Q1J736; by sequence model)
- Streptococcus pyogenes serotype M49 (strain NZ131): deoB, Phosphopentomutase (B5XL08; by sequence model)
- Streptococcus pyogenes serotype M5 (strain Manfredo): deoB, Phosphopentomutase (A2RF12; by sequence model)
- Streptococcus pyogenes serotype M6 (strain ATCC BAA-946 / MGAS10394): deoB, Phosphopentomutase (Q5XCL5; by sequence model)
- Streptococcus sanguinis (strain SK36): deoB, Phosphopentomutase (A3CNA8; by sequence model)
- Streptococcus suis (strain 05ZYH33): deoB, Phosphopentomutase (A4VWC5; by sequence model)
- Streptococcus thermophilus: deoB, Phosphopentomutase (Q9EUQ2; by sequence model)
- Streptococcus thermophilus (strain ATCC BAA-250 / LMG 18311): deoB, Phosphopentomutase (Q5M482; by sequence model)
- Streptococcus thermophilus (strain ATCC BAA-491 / LMD-9): deoB, Phosphopentomutase (Q03KJ9; by sequence model)
- Streptococcus thermophilus (strain CNRZ 1066): deoB, Phosphopentomutase (Q5LZM6; by sequence model)
- Streptococcus uberis (strain ATCC BAA-854 / 0140J): deoB, Phosphopentomutase (B9DUK3; by sequence model)
- Symbiobacterium thermophilum (strain DSM 24528 / JCM 14929 / IAM 14863 / T): deoB, Phosphopentomutase (Q67ND8; by sequence model)
- Syntrophotalea carbinolica (strain DSM 2380 / NBRC 103641 / GraBd1) (Pelobacter carbinolicus): deoB, Phosphopentomutase (Q3A248; by sequence model)
- Thermoanaerobacter pseudethanolicus (strain ATCC 33223 / 39E) (Clostridium thermohydrosulfuricum): deoB, Phosphopentomutase (B0KCA9; by sequence model)
- Thermoanaerobacter sp. (strain X514): deoB, Phosphopentomutase (B0K346; by sequence model)
- Thermotoga maritima (strain ATCC 43589 / DSM 3109 / JCM 10099 / NBRC 100826 / MSB8): deoB, Phosphopentomutase (Q9WY14; by sequence model)
- Thermotoga petrophila (strain ATCC BAA-488 / DSM 13995 / JCM 10881 / RKU-1): deoB, Phosphopentomutase (A5IKQ4; by sequence model)
- Tolumonas auensis (strain DSM 9187 / NBRC 110442 / TA 4): deoB, Phosphopentomutase (C4LAY9; by sequence model)
- Vibrio campbellii (strain ATCC BAA-1116): deoB, Phosphopentomutase (A7MUW4; by sequence model)
- Vibrio cholerae serotype O1 (strain ATCC 39315 / El Tor Inaba N16961): deoB, Phosphopentomutase (Q9KPL9; by sequence model)
- Vibrio cholerae serotype O1 (strain ATCC 39541 / Classical Ogawa 395 / O395): deoB, Phosphopentomutase (A5F5U0; by sequence model)
- Vibrio cholerae serotype O1 (strain M66-2): deoB, Phosphopentomutase (C3LQC0; by sequence model)
- Vibrio parahaemolyticus serotype O3:K6 (strain RIMD 2210633): deoB, Phosphopentomutase (Q87M24; by sequence model)
- Vibrio vulnificus (strain CMCP6): deoB, Phosphopentomutase (Q8DBT0; by sequence model)
- Vibrio vulnificus (strain YJ016): deoB, Phosphopentomutase (Q7MI40; by sequence model)
- Yersinia enterocolitica serotype O:8 / biotype 1B (strain NCTC 13174 / 8081): deoB, Phosphopentomutase (A1JJ99; by sequence model)
- Yersinia pestis: deoB, Phosphopentomutase (Q8ZIQ3; by sequence model)
- Yersinia pestis (strain Pestoides F): deoB, Phosphopentomutase (A4TQJ1; by sequence model)
- Yersinia pestis bv. Antiqua (strain Angola): deoB, Phosphopentomutase (A9R047; by sequence model)
- Yersinia pestis bv. Antiqua (strain Antiqua): deoB, Phosphopentomutase (Q1C165; by sequence model)
- Yersinia pestis bv. Antiqua (strain Nepal516): deoB, Phosphopentomutase (Q1CMY8; by sequence model)
- Yersinia pseudotuberculosis serotype I (strain IP32953): deoB, Phosphopentomutase (Q66EV8; by sequence model)
- Yersinia pseudotuberculosis serotype IB (strain PB1/+): deoB, Phosphopentomutase (B2K3J0; by sequence model)
- Yersinia pseudotuberculosis serotype O:1b (strain IP 31758): deoB, Phosphopentomutase (A7FMH3; by sequence model)
- Yersinia pseudotuberculosis serotype O:3 (strain YPIII): deoB, Phosphopentomutase (B1JL35; by sequence model)

Literature: PMID:4992818, PMID:17804405, PMID:5824563
